# L-Tryptophanyl-tRNA(Trp)
KEGG compound C03512

## Properties
- Formula: C26H31N7O11PR(C5H8O6PR)n

## Reactions
- ATP + L-Tryptophan + tRNA(Trp) <=> AMP + Diphosphate + L-Tryptophanyl-tRNA(Trp) (R03664, EC 6.1.1.2)

## Pathways
- Aminoacyl-tRNA biosynthesis (map00970)

## Comment
- Generic compound in reaction hierarchy

## Cross-references
- PubChem: 6322
